MAP3K9: pathway-derived functional interactions
Reactome functional interaction network. Organism: Homo sapiens.

- MAP3K9 acts on [activation] MAP2K4, MAP2K6.
- MAP3K9 is acted on by [activation] CDC42, RAC1.